Curated chemical-gene interactions, Comparative Toxicogenomics Database
Organism: Xenopus laevis

The compound binds to protein:
- AR, PGR (PMID 29205417)

Effects on cell and tissue processes:
- the compound inhibits the reaction [Androstenedione results in increased oocyte maturation], in Oocytes (PMID 29205417)
- the compound inhibits the reaction [Progesterone results in increased oocyte maturation], in Oocytes (PMID 29205417)

Compound: propylene phenoxetol (MeSH C016697)
